Curated chemical-gene interactions, Comparative Toxicogenomics Database
Organism: Homo sapiens

The compound results in increased activity of protein:
- CASP3 (PMID 28157593)

The compound results in increased cleavage of protein:
- PARP1 (PMID 28157593)

The compound results in decreased activity of protein:
- TOP2A (PMID 28157593)

Effects on cell and tissue processes:
- the compound results in increased apoptotic process, in Jurkat Cells (PMID 28157593)
- the compound results in decreased cell population proliferation, in HL-60 Cells (PMID 28157593)
- the compound results in decreased cell population proliferation, in K562 Cells (PMID 28157593)
- the compound results in decreased cell population proliferation, in Blood, Cell Line, Tumor (PMID 28157593)
- the compound results in decreased cell population proliferation, in Lung, Cell Line, Tumor (PMID 28157593)
- the compound results in decreased cell population proliferation, in HCT116 Cells (PMID 28157593)
- the compound results in decreased cell population proliferation, in HT29 Cells (PMID 28157593)
- the compound results in decreased cell population proliferation, in Colon, Cell Line, Tumor (PMID 28157593)
- the compound results in decreased cell population proliferation, in Neurons, Cell Line, Tumor (PMID 28157593)
- the compound results in decreased cell population proliferation, in Skin, Cell Line, Tumor (PMID 28157593)
- the compound results in decreased cell population proliferation, in Ovary, Cell Line, Tumor (PMID 28157593)
- the compound results in decreased cell population proliferation, in Kidney, Cell Line, Tumor (PMID 28157593)
- the compound results in decreased cell population proliferation, in Prostate, Cell Line, Tumor (PMID 28157593)
- the compound results in decreased cell population proliferation, in MCF-7 Cells (PMID 28157593)
- the compound results in decreased cell population proliferation, in Breast, Cell Line, Tumor (PMID 28157593)
- [the compound results in increased negative regulation of mitotic cell cycle] which results in decreased G0 to G1 transition, in Jurkat Cells (PMID 28157593)
- [the compound results in increased negative regulation of mitotic cell cycle] which results in increased G2/M transition of mitotic cell cycle, in Jurkat Cells (PMID 28157593)
- the compound results in increased negative regulation of mitotic cell cycle, in Jurkat Cells (PMID 28157593)
- the compound results in increased telomeric G-quadruplex DNA binding (PMID 28157593)

Compound: 2-(3-((4-aminobutyl )amino)propyl )-7-(3-((2-methoxybenzyl)amino)propyl)benzo(lmn)(3,8)phenanthroline-1,3,6,8(2H,7H)-tetraone (MeSH C000616873)
